WDR74: pathway-derived functional interactions
Reactome functional interaction network. Organism: Homo sapiens.

- WDR74 is acted on by [expression control] MXI1.